TOS3 (SGD:S000003147)
Organism: Saccharomyces cerevisiae S288C
Type: Gene Ontology causal activity model

Annotated activities:
- TOS3 acts in regulation of protein localization to nucleus (part of cellular response to glucose starvation; input GAL83) [PMID 15340085]
- TOS3 has protein kinase activity [PMID 16319894]
- TOS3 has protein serine/threonine kinase activity; input SNF1 [PMID 16201971]
Other statements:
- TOS3 (located in cytoplasm) [PMID 11914276]